Mrgpra4 (MGI:MGI:3033100)
GO-CAM causal activity model. Organism: Mus musculus.

Annotated activities:
- Mrgpra4 has neuropeptide receptor activity [PMID 11551509]